(8E,10S,12Z,15Z)-10-Hydroperoxyoctadeca-8,12,15-trienoate
KEGG compound C20704

## Properties
* Formula: C18H30O4
* Exact mass: 310.2144
* Mol weight: 310.43

## Reactions
* (9Z,12Z,15Z)-Octadecatrienoic acid + Oxygen <=> (8E,10S,12Z,15Z)-10-Hydroperoxyoctadeca-8,12,15-trienoate (R10578, EC 1.13.11.77)

## Cross-references
* PubChem: 254741173
